Production of succinate anaerobically in E
Systematic engineering of pentose phosphate pathway improves Escherichia coli succinate production. Zaigao Tan, et al. Biotechnol Biofuels. 2016;9:262. PMC5134279, Fig. 1

Production of succinate anaerobically in E. coli. Through EMP pathway, 14.3 mol glucose produces 28.6 mol PEP and 28.6 mol NADH (catalyzed by gapA). Through PPP, 85.7 mol glucose produces 142.8 mol PEP, 171.4 mol NADPH (catalyzed by zwf and gnd), 142.8 mol NADH (catalyzed by gapA), and 85.7 mol CO2. Through combinational utilization of EMP and PPP, 100 mol glucose produces 171.4 mol PEP, 171.4 mol NADH, 171.4 mol NADPH, and 85.7 mol CO2. The formed 171.4 mol NADPH can be converted into 171.4 mol NADH by increased expression of SthA. In Suc-T110, phosphoenolpyruvate carboxykinase (pck) is the predominant PEP carboxylase and most of PEP flux goes into the reductive TCA cycle (mdh-fumB-frd) for succinate biosynthesis []. Finally, 100 mol glucose coupled with 85.7 mol CO2 can produce 171.4 mol succinate, by which it achieves the theoretical maximum yield of 1.71 mol/mol glucose. EMP, Embden–Meyerhof–Parnas (glycolysis) pathway; PPP, pentose phosphate pathway; 6-P-Glc, glucose-6-phosphate; 6-P-Fru, fructose-6-phosphate; FBP, fructose-1,6-bisphosphate; 1,6-2P-Fru, 1,6-bisphosphate fructose; G3P, glyceraldehyde-3-phosphate; DHAP, dihydroxyacetone phosphate; 1,3-BPG, 1,3-bisphosphoglycerate; PEP, phosphoenolpyruvate; Pyr, pyruvate; OAA, oxaloacetate; 6-P-Glc-I, 6-phosphoglucono-δ-lactone; Glc6P, 6-phosphogluconate; Ru5P, ribulose-5-phosphate; R5P, ribose-5-phosphate; X5P, xylulose-5-phosphate; S7P, sedoheptulose-7-phosphate; E4P, erythrose-4-phosphate; F6P, fructose-6-phosphate; Mal, malate; Fum, fumarate; pgi, phosphoglucose isomerase; zwf, glucose-6-phosphate dehydrogenase; pgl, 6-phosphogluconolactonase; gnd, 6-phosphogluconate dehydrogenase; rpiA, ribose-5-phosphate isomerase; rpe, ribulose-5-phosphate-3-epimerase; tktA, transketolase; talB, transaldolase; gapA, glyceraldehyde 3-phosphate dehydrogenase; ppc, phosphoenolpyruvate carboxylase; pck, phosphoenolpyruvate carboxykinase; maeA, NAD+-dependent malic enzyme; maeB, NADP+-dependent malic enzyme; mdh, malate dehydrogenase; fumB, fumarase; frd, fumarate reductase; sthA, soluble pyridine nucleotide transhydrogenase; ADP, adenosine diphosphate; ATP, adenosine triphosphate; NAD+, oxidized nicotinamide adenine dinucleotide; NADH, reduced nicotinamide adenine dinucleotide; NADP+, oxidized nicotinamide adenine dinucleotide phosphate; NADPH, reduced nicotinamide adenine dinucleotide phosphate
